Compound: (S)-Hydroxynitrile
KEGG compound C18797
Also called: (S)-Cyanohydrin

Properties
Formula: C2HNO(R1)(R2)

Reactions
(S)-Hydroxynitrile <=> Cyanide ion + Aldehyde (R09359, EC 4.1.2.47)

Comment
Generic compound in reaction hierarchy

Cross-references
PubChem: 124489471
ChEBI: 81967
